Curated chemical-gene interactions, Comparative Toxicogenomics Database
Organism: Rattus norvegicus

The compound results in increased activity of protein:
- Chrna7 (PMID 14727003)

Compound: AR-R 17779 (MeSH C408128)
